Cholane acids
=============

SwissLipids class SLM:000501308.
Parent class: Cholane derivatives
ChEBI: CHEBI:131878
Lipid structures in the class: 34